RutR regulon
Burkholderia vietnamiensis G4, RegPrecise 3

Biological process: Pyrimidine utilization
Effector: Uracil
Regulator family: TetR
Regulator locus tag: Bcep1808_5508
Regulog: RutR - Burkholderia
Regulator type: Transcription factor
Regulation mode: repressor (activator)
Size: 6 genes in 2 operons
Method: comparative genomics reconstruction; positions are relative to the first gene's start codon

Regulated operons:
- pydC-pydX-pydA-pydP-pydB. Site: ACCTGTCCAATCGGACAGGA at -186 (score 6.8). Genes: pydC (Bcep1808_5509): Beta-ureidopropionase (EC 3.5.1.6); pydX (Bcep1808_5510): Pyridine nucleotide-disulphide oxidoreductase associated with reductive pyrimidine catabolism; pydA (Bcep1808_5511): Dihydropyrimidine dehydrogenase [NADP+] (EC 1.3.1.2); Dihydroorotate dehydrogenase (EC 1.3.3.1); pydP (Bcep1808_5512): Pyrimidine permease in reductive pathway; pydB (Bcep1808_5513): Dihydropyrimidinase (EC 3.5.2.2).
- rutR. Site: TCCTGTCCGATTGGACAGGT at -195 (score 7). Genes: rutR (Bcep1808_5508): Transcriptional regulator RutR of pyrimidine catabolism, TetR family.
